Unlocking the potential of pyroptosis in tumor immunotherapy: a new horizon in cancer treatment
Unlocking the potential of pyroptosis in tumor immunotherapy: a new horizon in cancer treatment. Qinan Yin, et al. Front Immunol. 2024;15:1381778. PMC11211258, F1

The interplay of pyroptosis pathways and immune cell activation in tumor immunity. The diagram illustrates the orchestrated pathways of pyroptosis, a form of cell death that contributes to tumor immunity by engaging various immune cells and inflammatory processes. Initiation of pyroptosis can occur through different mechanisms: the canonical inflammasome pathway, which is activated by DAMPs and PAMPs leading to NLRP3 inflammasome assembly and caspase-1 activation; and the non-canonical inflammasome pathway, initiated by factors such as LPS and recognized by TLR4, activating caspase-4/5/11. These pathways converge on the cleavage of GSDMD, resulting in the formation of pores in the cell membrane and cell lysis. CTLs and NK cells secrete granzymes that cleave GSDME and GSDMB, further propagating pyroptosis. Active caspase-3, influenced by signals such as TNF-α, antibiotics, and chemotherapy, also contributes to the activation of GSDME and GSDMC, leading to cell rupture. The outcome is the release of pro-inflammatory cytokines (IL-1β, IL-18, IL-22, HMGB1) and danger signals that prompt the recruitment and activation of various immune cells, including dendritic cells (DCs), CD4+ T cells, CD8+ T cells, and myeloid-derived suppressor cells (MDSCs). This immunological response culminates in a heightened anti-tumor activity, as the activated immune cells induce further pyroptosis in the cancer cells, creating a feedback loop that amplifies the anti-tumor immune response. The representation captures the complexity of pyroptosis and its significant role in enhancing the efficacy of immune-mediated cancer therapies.

Candidate Homo sapiens genes, from OCR of the figure and alias matching: GZMB, GZMA, NLRP3, AIM2, IRF8, GSDMD, GSDMC, GSDME, GSDMB
